Relations of Homo sapiens ENDOU in Comparative Toxicogenomics Database, through Pathway Commons
Gene-to-gene relations here were derived automatically, often by joining two papers through a shared chemical. They need not mean that one gene acts on the other.

ENDOU is affected by CGP 52608 [PMID 28238834]; Lactic Acid [PMID 30851411]; aflatoxin B1 [PMID 27153756]; aristolochic acid A [PMID 33212167]; benzo[a]pyrene [PMID 27901495]; bisphenol A [PMID 31601247]; cadmium atom [PMID 35301059]; fulvestrant [PMID 31601247]; paracetamol [PMID 26690555]; perfluorooctanoic acid [PMID 37738295]; silicon dioxide [PMID 23806026].
ENDOU is in a complex with RORA.